Pathway: tetrahydrofolate interconversion
Organism: Cupriavidus necator (strain ATCC 17699 / DSM 428 / KCTC 22496 / NCIMB 10442 / H16 / Stanier 337) (Ralstonia eutropha)

Class: One-carbon metabolism

Member: Bifunctional protein FolD, gene folD (H16_A1370), UniProt Q0KBW5, EC 1.5.1.5, 3.5.4.9
  (6R)-5,10-methylene-5,6,7,8-tetrahydrofolate + NADP(+) = (6R)-5,10-methenyltetrahydrofolate + NADPH [RHEA:22812]
  (6R)-5,10-methenyltetrahydrofolate + H2O = (6R)-10-formyltetrahydrofolate + H(+) [RHEA:23700]
  Function: Catalyzes the oxidation of 5,10-methylenetetrahydrofolate to 5,10-methenyltetrahydrofolate and then the hydrolysis of 5,10-methenyltetrahydrofolate to 10-formyltetrahydrofolate.
  Evidence for the pathway: by sequence model
Member: Serine hydroxymethyltransferase, gene glyA (H16_A2834), UniProt Q0K7W0, EC 2.1.2.1
  (6R)-5,10-methylene-5,6,7,8-tetrahydrofolate + glycine + H2O = (6S)-5,6,7,8-tetrahydrofolate + L-serine [RHEA:15481]
  Cofactors: pyridoxal 5'-phosphate
  Location: Cytoplasm
  Evidence for the pathway: by sequence model
